Organism: Aedes aegypti (Yellowfever mosquito) (Culex aegypti)

Sub-pathway: protein N(6)-(lipoyl)lysine from octanoyl-[acyl-carrier-protein]
Step 2 of 2: Lipoyl synthase, mitochondrial, gene AAEL009368, UniProt Q16W22, EC 2.8.1.8
  [[Fe-S] cluster scaffold protein carrying a second [4Fe-4S](2+) cluster] + N(6)-octanoyl-L-lysyl-[protein] + 2 oxidized [2Fe-2S]-[ferredoxin] + 2 S-adenosyl-L-methionine + 4 H(+) = [[Fe-S] cluster scaffold protein] + N(6)-[(R)-dihydrolipoyl]-L-lysyl-[protein] + 4 Fe(3+) + 2 hydrogen sulfide + 2 5'-deoxyadenosine + 2 L-methionine + 2 reduced [2Fe-2S]-[ferredoxin] [RHEA:16585]
  Cofactors: [4Fe-4S] cluster
  Location: Mitochondrion
  Evidence for the pathway: by sequence model

Pathway: protein lipoylation via endogenous pathway (protein modification) in Aedes aegypti (Yellowfever mosquito) (Culex aegypti).
